Lipoprotein biosynthesis (signal peptide cleavage) in Bacillus subtilis (strain 168)

Class: Protein modification

Member: Lipoprotein signal peptidase, gene lspA (BSU15450), UniProt Q45479, EC 3.4.23.36
  Release of signal peptides from bacterial membrane prolipoproteins. Hydrolyzes -Xaa-Yaa-Zaa-|-(S,diacylglyceryl)Cys-, in which Xaa is hydrophobic (preferably Leu), and Yaa (Ala or Ser) and Zaa (Gly or Ala) have small, neutral side chains.
  Location: Cell membrane; Multi-pass membrane protein
  Evidence for the pathway: by sequence model
